Data on one enzyme class from the literature (BRENDA) (part 6 of 6)
Reaction: 5,6,7,8-tetrahydrobiopterin + 2 NADP+ = biopterin + 2 NADPH + 2 H+

Ki (mM):
- 0.000037 methyl 1-[(4-[[(2,4-diaminopteridin-6-yl)methyl](methyl)amino]phenyl)carbonyl]piperidine-4-carboxylate; Leishmania major [Cavazzuti 2008]
- 0.0001 methyl 1-[(4-[[(2,4-diaminopteridin-6-yl)methyl]amino]phenyl)carbonyl]piperidine-4-carboxylate; Leishmania major [Cavazzuti 2008]
- 0.00011 (4S)-4-[[(4-[[(2,4-diaminopteridin-6-yl)methyl](methyl)amino]phenyl)carbonyl]amino]-5-oxohexanoic acid; Trypanosoma cruzi [Cavazzuti 2008]
- 0.00018 (4S)-4-[[(4-[[(2,4-diaminopteridin-6-yl)methyl](methyl)amino]phenyl)carbonyl]amino]-5-oxohexanoic acid; Leishmania major [Cavazzuti 2008]
- 0.006 ethyl 1-[(4-[[7-(trifluoromethyl)quinoxalin-2-yl]amino]phenyl)carbonyl]piperidine-2-carboxylate; Leishmania major [Cavazzuti 2008]
- 0.007 1-[(4-[[6-(trifluoromethyl)quinoxalin-2-yl]amino]phenyl)carbonyl]piperidine-4-carboxylic acid; Leishmania major [Cavazzuti 2008]
- 0.007 methyl 1-[(4-[[(2,4-diaminopteridin-6-yl)methyl]amino]phenyl)carbonyl]piperidine-4-carboxylate; Trypanosoma cruzi [Cavazzuti 2008]
- 0.02 1-[(4-[[8-amino-3-phenyl-6-(trifluoromethyl)quinoxalin-2-yl]amino]phenyl)carbonyl]piperidine-4-carboxylic acid; Trypanosoma cruzi [Cavazzuti 2008]
- 0.038 dimethyl 1-[(4-[[3-(ethoxycarbonyl)quinoxalin-2-yl]amino]phenyl)carbonyl]piperidine-2,4-dicarboxylate; Trypanosoma cruzi [Cavazzuti 2008]
- 0.04 dimethyl 1-[(4-[[3-phenyl-7-(trifluoromethyl)quinoxalin-2-yl]amino]phenyl)carbonyl]piperidine-2,4-dicarboxylate; Trypanosoma cruzi [Cavazzuti 2008]
- 0.075 1-[(4-[[6-(trifluoromethyl)quinoxalin-2-yl]amino]phenyl)carbonyl]piperidine-4-carboxylic acid; Trypanosoma cruzi [Cavazzuti 2008]
- 0.106 ethyl 1-[(4-[[7-(trifluoromethyl)quinoxalin-2-yl]amino]phenyl)carbonyl]piperidine-2-carboxylate; Trypanosoma cruzi [Cavazzuti 2008]
- all the investigated molecules are assumed to act as full competitive inhibitor and analysed according to the non-tight binding Michaelis-Menten model; Trypanosoma brucei brucei [Tassone 2021]

KM (mM):
- kinetics by non-tight binding Michaelis-Menten model; Trypanosoma brucei brucei [Tassone 2021]

pH Optimum:
- 3.7 assay at; Trypanosoma brucei brucei [Tassone 2021]

IC50 (mM):
- 0.00009 pH 3.7, 22°C Trypanosoma brucei brucei pyrimethamine 0.000186 pH 3.7, 22°C, recombinant enzyme Trypanosoma brucei brucei 1-(3,4-dichlorophenyl)-6-(4-nitrophenyl)-1,6-dihydro-1,3,5-triazine-2,4-diamine 0.00067 pH 3.7, 22°C, recombinant enzyme Trypanosoma brucei brucei 1-(4-methoxyphenyl)-6,6-dimethyl-1,6-dihydro-1,3,5-triazine-2,4-diamine 0.000692 pH 3.7, 22°C, recombinant enzyme Trypanosoma brucei brucei 1-(3,4-dichlorophenyl)-6,6-dimethyl-1,6-dihydro-1,3,5-triazine-2,4-diamine 0.000793 pH 3.7, 22°C Trypanosoma brucei brucei methotrexate 0.00083 pH 3.7, 22°C, recombinant enzyme Trypanosoma brucei brucei N-[6-amino-5-(4-methoxyphenyl)-4,4-dimethyl-4,5-dihydrotriazin-2-yl]acetamide 0.00122 pH 3.7, 22°C, recombinant enzyme Trypanosoma brucei brucei 5-(4-chlorophenyl)-1,3,5-triazaspiro[5.5]undeca-1,3-diene-2,4-diamine 0.0041 pH 3.7, 22°C, recombinant enzyme Trypanosoma brucei brucei 4-(4,6-diamino-2,2-dimethyl-1,3,5-triazin-1(2H)-yl)phenol 0.00602 pH 3.7, 22°C, recombinant enzyme Trypanosoma brucei brucei 1-(4-chlorophenyl)-6-methyl-1,6-dihydro-1,3,5-triazine-2,4-diamine 0.0275 pH 3.7, 22°C, recombinant enzyme Trypanosoma brucei brucei 1-(4-chlorophenyl)-6-propyl-1,6-dihydro-1,3,5-triazine-2,4-diamine 0.0316 pH 3.7, 22°C Trypanosoma brucei brucei cycloguanil; Trypanosoma brucei brucei [Tassone 2021]

Enzyme: EC 1.5.1.33: pteridine reductase.

References:
[Cavazzuti 2008] Cavazzuti, A.; Paglietti, G.; Hunter, W.N.; Gamarro, F.; Piras, S.; Loriga, M.; Allecca, S.; Corona, P.; McLuskey, K.; Tulloch, L.; Gibellini, F.; Ferrari, S.; Costi, M.P. Discovery of potent pteridine reductase inhibitors to guide antiparasite drug development (2008), Proc. Natl. Acad. Sci. USA, 105, 1448-1453.
[Tassone 2021] Tassone, G.; Landi, G.; Linciano, P.; Francesconi, V.; Tonelli, M.; Tagliazucchi, L.; Costi, M.P.; Mangani, S.; Pozzi, C. Evidence of pyrimethamine and cycloguanil analogues as dual inhibitors of Trypanosoma brucei pteridine reductase and dihydrofolate reductase (2021), Pharmaceuticals, 14, 636 .